N-acetyl-beta-D-hexosamines (cpd27613) in ModelSEED biochemistry

formula C8H15NO6, charge 0, mass 221.0; SMILES CC(=O)NC1C(O)C(O)[C@@H](CO)O[C@H]1O; InChIKey OVRNDRQMDRJTHS-YVKWHVBHSA-N

Synonyms: an N-acetyl-beta-D-hexosamine

MetaCyc N-acetyl-beta-D-hexosamines

Formed in:
- H2O + N-Acetyl-beta-D-Hexosaminides <=> N-acetyl-beta-D-hexosamines + RH (rxn17969, EC 3.2.1.52)
- H2O + N-Acetyl-beta-D-Hexosaminides <=> Alcohols + N-acetyl-beta-D-hexosamines (rxn41480, EC 3.2.1.52)